# XltR regulon

Organism: Shewanella pealeana ATCC 700345
Source: RegPrecise 3
Regulator type: Transcription factor
Regulation mode: repressor
Size: 6 genes in 2 operons
Method: comparative genomics reconstruction; positions are relative to the first gene's start codon

Regulated operons:
- xltF-xylB-xltA-xltB-xltC. Sites: AAATGTTATCGATAACATTT at -204 (score 6.8); TAATGACATCGATAACATTG at -42 (score 5.9). Genes: xltF (Spea_2286): Xylitol dehydrogenase (EC 1.1.1.9); xylB (Spea_2285): Xylulose kinase (EC 2.7.1.17); xltA (Spea_2284): Xylitol ABC transporter, ATP-binding component; xltB (Spea_2283): Xylitol ABC transporter, permease component; xltC (Spea_2282): Xylitol ABC transporter, periplasmic substrate-binding protein.
- xltR. Sites: CAATGTTATCGATGTCATTA at -309 (score 5.9); AAATGTTATCGATAACATTT at -147 (score 6.8). Genes: xltR (Spea_2287): Transcriptional regulator of xylitol utilization, LacI family.

Biological process: Xylitol utilization
Effector: Xylitol
Regulator family: LacI
Regulator locus tag: Spea_2287
Regulog: XltR - Shewanellaceae
